Regulated entity: NADH
Type: small molecule
Organism: Homo sapiens
Identifier: CHEBI:16908

Curated causal relations that act on it:
IDH (complex: IDH3B, IDH3A, IDH3G) up-regulates the quantity of NADH (small molecule) by chemical modification.
  Evidence (PMID 28139779; Homo sapiens): Human NAD-dependent isocitrate dehydrogenase existing as the α2βγ heterotetramer, catalyzes the decarboxylation of isocitrate into α-ketoglutarate in the Krebs cycle, and is allosterically regulated by citrate, ADP and ATP.

MDH1 (Malate dehydrogenase, cytoplasmic) up-regulates the quantity of NADH (small molecule) by chemical modification.
  Evidence (PMID 24068518; Homo sapiens): Malate is dehydrogenated to produce oxaloacetate by the enzyme Malate Dehydrogenase. In this reaction NAD is converted to NADH2. Oxaloacetate formed in this reaction reacts with acetyl-CoA to form citrate in order to start another round of the citric acid cycle

MDH2 (Malate dehydrogenase, mitochondrial) up-regulates the quantity of NADH (small molecule) by chemical modification.
  Evidence (PMID 24068518; Homo sapiens): Malate is dehydrogenated to produce oxaloacetate by the enzyme Malate Dehydrogenase. In this reaction NAD is converted to NADH2. Oxaloacetate formed in this reaction reacts with acetyl-CoA to form citrate in order to start another round of the citric acid cycle

OGDC (complex: DLD, DLST, OGDH, OGDHL) up-regulates the quantity of NADH (small molecule) by chemical modification.
  Evidence (PMID 15953811; Homo sapiens): The α-ketoglutarate–dehydrogenase complex is a complex including multiple copies of three proteins: E1k (α-ketoglutarate dehydrogenase), E2k (dihydrolipoyl succinyltransferase), and E3 (dihydrolipoamide dehydrogenase) (Fig. 2). The consecutive action of the three catalytic components of KGDHC results in oxidative decarboxylation of 2-oxoglutarate, preserving the energy in the form of succinylCoA and NADH.

NAD(1-) (small molecule) up-regulates the quantity of NADH (small molecule) as its precursor.
  Evidence (PMID 28139779; Homo sapiens): Human NAD-dependent isocitrate dehydrogenase existing as the α2βγ heterotetramer, catalyzes the decarboxylation of isocitrate into α-ketoglutarate in the Krebs cycle, and is allosterically regulated by citrate, ADP and ATP.

IDH (complex: IDH3B, IDH3A, IDH3G) down-regulates the quantity of NADH (small molecule) by chemical modification.
  Evidence (PMID 28139779; Homo sapiens): Human NAD-dependent isocitrate dehydrogenase existing as the α2βγ heterotetramer, catalyzes the decarboxylation of isocitrate into α-ketoglutarate in the Krebs cycle, and is allosterically regulated by citrate, ADP and ATP.